PLP-D-cycloserine aldimine (cpd47603) in ModelSEED biochemistry

formula C11H11N3O7P, charge -3, mass 328.198; SMILES Cc1ncc(COP(=O)([O-])[O-])c(/C=N/[C@@H]2CO[N-]C2=O)c1O; InChIKey PSBFBGLRDZGKNA-SECBINFHSA-K

MetaCyc CPD-24778

Formed in:
- PLP-D-cycloserine isoxazolidinone => PLP-D-cycloserine aldimine (rxn59881)
- Cycloserine + N(6)-(pyridoxal phosphate)-L-lysine residue <=> Protein-L-lysine + PLP-D-cycloserine aldimine (rxn60031)
Consumed in:
- PLP-D-cycloserine aldimine => PLP-D-cycloserine ketimine (rxn57084)